Gene expression of MAFbx by FOXO ( Insulin receptor signaling (Mammal) )

Organism: Homo sapiens
Source: INOH (Pathway Commons 12) IEV_0003663

References, PMID: 16998828

Steps in order:

Step 1. Binding
Inputs: FOXO [nucleus] + MAFbx [chromatin]
Outputs: FOXO:MAFbx [nucleus]
Where:
  FOXO: any of FOXO6, FOXO1, FOXO4, FOXO3
  MAFbx = complex of TF_binding_site (IGS_0000056) (DNA), coding region (IMR_0001980) (DNA)
  FOXO:MAFbx = complex of FOXO, MAFbx
References, PMID: 16998828
Next: step 2

Step 2. Transcription
Template: coding region (IMR_0001980) (DNA) [chromatin]
Product: mRNA (IGS_0000040) [nucleus]
References, PMID: 16998828

Genes (7): FOXO1, FOXO3, FOXO4, FOXO6, IGS_0000040, IGS_0000056, IMR_0001980